JAG1 (Homo sapiens): relations recorded in Comparative Toxicogenomics Database
This database curates links between chemicals and genes. Its gene-to-gene pairs are inferred by rule, often only because both genes are linked to the same chemical, so the cited papers may not show a direct effect.

JAG1 changes the state of AKT1 [PMID 25118938]; CXCL8 [PMID 35385713]; IL6 [PMID 35385713]; NOTCH1 [PMID 25118938]; TNF [PMID 35385713].
JAG1 controls expression of ADAMTS5 [PMID 35385713]; COL2A1 [PMID 35385713]; HES1 [PMID 18633435, 35385713]; HEY1 [PMID 35385713]; IVL [PMID 18633435]; KRT10 [PMID 18633435]; MMP13 [PMID 35385713]; NOTCH1 [PMID 35385713].
JAG1 has its expression controlled by ESR2 [PMID 19059307]; INS [PMID 28628672]; ITCH [PMID 35385713]; KLF4 [PMID 29611404]; MIR212 [PMID 29611404]; NOG [PMID 27188386]; PPARG [PMID 16197558]; TGFB1 [PMID 30165855]; TSLP [PMID 20974985].
JAG1 has its state changed by AQP7 [PMID 11972053, 32406909]; AQP9 [PMID 11972053, 19341753, 32406909]; AS3MT [PMID 28537708, 32406909]; CTSL [PMID 23968587, 32406909]; GSTO1 [PMID 16930657, 32406909]; ITCH; PNP [PMID 12928150, 19248796, 32406909]; SLCO1B1 [PMID 16479312, 32406909].
JAG1 is affected by (-)-epigallocatechin 3-gallate [PMID 16084531]; 1,4-benzoquinone [PMID 22960397]; 1-Hydroxypyrene [PMID 22989670]; 1-naphthol [PMID 22989670]; 17alpha-ethynylestradiol [PMID 17557909, 18936297]; 17beta-estradiol [PMID 19619570, 22113133, 22989670, 23019147, 30165855]; 2,3,7,8-tetrachlorodibenzodioxine [PMID 19619570, 19770486, 19933214, 20106945, 21632981, 23152189]; 3-isobutyl-1-methyl-7H-xanthine [PMID 28628672]; 5-fluorouracil [PMID 16510598]; 6-propyl-2-thiouracil [PMID 36942326]; 8-Br-cAMP [PMID 22079614]; 9-phenanthrol [PMID 22989670]; CH-223191 [PMID 29704546]; Dasatinib [PMID 20579391]; Enterolactone [PMID 19167446]; Gold [PMID 36057382]; N(6)-dimethylallyladenine [PMID 16129123]; N(alpha)-methyl-L-tryptophan [PMID 31054353]; N-acetyl-L-cysteine [PMID 16084531, 20974985]; N-methyl-4-phenylpyridinium [PMID 29611404]; Silver [PMID 26014281]; T-2 toxin [PMID 34581912]; acrolein [PMID 32699268]; aflatoxin B1 [PMID 20106945, 22100608, 27153756]; all-trans-retinoic acid [PMID 15894607, 20488242, 21934132, 22906706, 23284745, 33167477].
JAG1 is affected by alpha-Zearalanol [PMID 22113133]; alpha-pinene [PMID 32699268]; amphotericin B [PMID 28534445]; arsenite(3-) [PMID 18633435, 32406909]; azathioprine [PMID 22623647]; benzo[a]pyrene [PMID 16269432, 19770486, 20106945, 20713471, 21632981, 21871943 and 6 more]; bisphenol A [PMID 22576693, 25181051, 28628672, 29275510, 30903817]; cadmium dichloride [PMID 25118938]; caffeine [PMID 35688186]; celastrol [PMID 17010675]; chloropicrin [PMID 26352163]; ciglitazone [PMID 16197558]; cisplatin [PMID 27594783]; copper(II) sulfate [PMID 19549813]; coumestrol [PMID 19167446]; cyclosporin A [PMID 20106945, 25562108]; dexamethasone [PMID 28628672]; diallyl trisulfide [PMID 34995734]; dicrotophos [PMID 28302478]; diethylstilbestrol [PMID 22113133]; dorsomorphin [PMID 27188386]; doxorubicin [PMID 29803840, 30031762]; enzalutamide [PMID 30940724]; ethyl methanesulfonate [PMID 23649840]; formaldehyde [PMID 23649840].
JAG1 is affected by gedunin [PMID 17010675]; glycyrrhizinic acid [PMID 35844403]; hydrogen peroxide [PMID 20044591]; hydroquinone [PMID 22960397]; indometacin [PMID 28628672]; leflunomide [PMID 28988120]; lipopolysaccharide [PMID 35385713]; menadione [PMID 20044591]; methotrexate [PMID 17379860]; methylarsonous acid [PMID 20886546]; methylmercury chloride [PMID 28001369]; mono(2-ethylhexyl) phthalate [PMID 36988346, 38042133]; monocrotaline [PMID 36942326]; nickel dichloride [PMID 17312168]; ozone [PMID 32699268]; paracetamol [PMID 29067470, 33387578]; paraquat [PMID 24053911]; perfluorononanoic acid [PMID 32588087]; perfluorooctanoic acid [PMID 26879310]; phenethyl isothiocyanate [PMID 22039516]; phenobarbital [PMID 19159669, 23091169]; pinosylvin [PMID 23333577]; potassium chromate [PMID 22714537]; quercetin [PMID 21632981]; raloxifene hydrochloride [PMID 19059307].
JAG1 is affected by silicon dioxide [PMID 25351596]; sirolimus [PMID 20038814]; succimer [PMID 26378955]; tamoxifen [PMID 19059307]; temozolomide [PMID 31758290]; tetrathiomolybdate(2-) [PMID 19323979]; trichostatin A [PMID 24935251, 26272509, 26705709, 27188386]; triclosan [PMID 30510588]; tyrphostin AG 1478 [PMID 18633435]; urethane [PMID 28818685]; valproic acid [PMID 20546886, 23179753, 24935251, 26272509, 27188386, 29154799]; volatile organic compound [PMID 32699268].
JAG1 is in a complex with G3BP1.